anthranilate phosphoribosyltransferase
Rhea reaction RHEA:11768 (part 1 of 3)

Enzyme classification: EC 2.4.2.18, anthranilate phosphoribosyltransferase
Equation: N-(5-phospho-beta-D-ribosyl)anthranilate + diphosphate = 5-phospho-alpha-D-ribose 1-diphosphate + anthranilate
Left side:
- N-(5-phospho-beta-D-ribosyl)anthranilate [N-(5-phosphonato-β-D-ribosyl)anthranilate]: CHEBI:18277; formula C12H13NO9P, charge -3; SMILES O=C([O-])c1ccccc1N[C@@H]1O[C@H](COP(=O)([O-])[O-])[C@@H](O)[C@H]1O
- diphosphate [diphosphate(3−)]: CHEBI:33019; formula HO7P2, charge -3; SMILES O=P([O-])([O-])OP(=O)([O-])O
Right side:
- 5-phospho-alpha-D-ribose 1-diphosphate [5-O-phosphonato-α-D-ribofuranosyl diphosphate(5−)]: CHEBI:58017; formula C5H8O14P3, charge -5; SMILES O=P([O-])([O-])OC[C@H]1O[C@H](OP(=O)([O-])OP(=O)([O-])[O-])[C@H](O)[C@@H]1O
- anthranilate: CHEBI:16567; formula C7H6NO2, charge -1; SMILES Nc1ccccc1C(=O)[O-]
Reaction SMILES (left to right): O=C([O-])C1=CC=CC=C1N[C@@H]1O[C@H](COP(=O)([O-])[O-])[C@@H](O)[C@H]1O.O=P([O-])([O-])OP(=O)([O-])O>>O=P([O-])([O-])OC[C@H]1O[C@H](OP(=O)([O-])OP(=O)([O-])[O-])[C@H](O)[C@@H]1O.NC1=C(C(=O)[O-])C=CC=C1
Status: approved, chemically balanced.
Gene Ontology function: GO:0004048 anthranilate phosphoribosyltransferase activity
Cross-references: EcoCyc PRTRANS-RXN; MetaCyc PRTRANS-RXN; KEGG R01073

Enzymes curated in Swiss-Prot (573 proteins, 570 organisms):
- Escherichia coli (strain K12): trpGD, Bifunctional protein TrpGD (P00904; experimental; PMID:2428387, PMID:4567790)
- Saccharolobus solfataricus (strain ATCC 35092 / DSM 1617 / JCM 11322 / P2) (Sulfolobus solfataricus): trpD, Anthranilate phosphoribosyltransferase (P50384; experimental; PMID:11298741)
- Saccharomyces cerevisiae (strain ATCC 204508 / S288c) (Baker's yeast): TRP4, Anthranilate phosphoribosyltransferase (P07285; physiological direction right-to-left; experimental; PMID:2428012)
- Acetivibrio thermocellus (strain ATCC 27405 / DSM 1237 / JCM 9322 / NBRC 103400 / NCIMB 10682 / NRRL B-4536 / VPI 7372) (Clostridium thermocellum): trpD, Anthranilate phosphoribosyltransferase (A3DDS8; by sequence model)
- Acidithiobacillus ferrooxidans (strain ATCC 23270 / DSM 14882 / CIP 104768 / NCIMB 8455) (Ferrobacillus ferrooxidans (strain ATCC 23270)): trpD, Anthranilate phosphoribosyltransferase (B7JBC1; by sequence model)
- Acidithiobacillus ferrooxidans (strain ATCC 53993 / BNL-5-31) (Leptospirillum ferrooxidans (ATCC 53993)): trpD, Anthranilate phosphoribosyltransferase (B5ERI3; by sequence model)
- Acidothermus cellulolyticus (strain ATCC 43068 / DSM 8971 / 11B): trpD, Anthranilate phosphoribosyltransferase (A0LTH9; by sequence model)
- Acidovorax ebreus (strain TPSY) (Diaphorobacter sp. (strain TPSY)): trpD, Anthranilate phosphoribosyltransferase (B9MBS3; by sequence model)
- Acidovorax sp. (strain JS42): trpD, Anthranilate phosphoribosyltransferase (A1W2Z7; by sequence model)
- Acinetobacter baumannii (strain ATCC 17978 / DSM 105126 / CIP 53.77 / LMG 1025 / NCDC KC755 / 5377): trpD, Anthranilate phosphoribosyltransferase (A3M784; by sequence model)
- Acinetobacter baumannii (strain AYE): trpD, Anthranilate phosphoribosyltransferase (B0VBS2; by sequence model)
- Acinetobacter baumannii (strain SDF): trpD, Anthranilate phosphoribosyltransferase (B0VUS1; by sequence model)
- Acinetobacter baylyi (strain ATCC 33305 / BD413 / ADP1): trpD, Anthranilate phosphoribosyltransferase (P00500; by sequence model)
- Actinobacillus pleuropneumoniae serotype 3 (strain JL03): trpD, Anthranilate phosphoribosyltransferase (B0BQA6; by sequence model)
- Actinobacillus pleuropneumoniae serotype 5b (strain L20): trpD, Anthranilate phosphoribosyltransferase (A3N1G7; by sequence model)
- Actinobacillus pleuropneumoniae serotype 7 (strain AP76): trpD, Anthranilate phosphoribosyltransferase (B3GY52; by sequence model)
- Actinobacillus succinogenes (strain ATCC 55618 / DSM 22257 / CCUG 43843 / 130Z): trpD, Anthranilate phosphoribosyltransferase (A6VNT3; by sequence model)
- Aeromonas hydrophila subsp. hydrophila (strain ATCC 7966 / DSM 30187 / BCRC 13018 / CCUG 14551 / JCM 1027 / KCTC 2358 / NCIMB 9240 / NCTC 8049): trpD, Anthranilate phosphoribosyltransferase (A0KMC8; by sequence model)
- Aeromonas salmonicida (strain A449): trpD, Anthranilate phosphoribosyltransferase (A4SKT3; by sequence model)
- Aeropyrum pernix (strain ATCC 700893 / DSM 11879 / JCM 9820 / NBRC 100138 / K1): trpD, Anthranilate phosphoribosyltransferase (Q9Y8T2; by sequence model)
- Afipia carboxidovorans (strain ATCC 49405 / DSM 1227 / KCTC 32145 / OM5) (Oligotropha carboxidovorans): trpD, Anthranilate phosphoribosyltransferase (B6JG28; by sequence model)
- Agathobacter rectalis (strain ATCC 33656 / DSM 3377 / JCM 17463 / KCTC 5835 / VPI 0990) (Eubacterium rectale): trpD, Anthranilate phosphoribosyltransferase (C4ZI69; by sequence model)
- Agrobacterium fabrum (strain C58 / ATCC 33970) (Agrobacterium tumefaciens (strain C58)): trpD, Anthranilate phosphoribosyltransferase (Q8UER8; by sequence model)
- Albidiferax ferrireducens (strain ATCC BAA-621 / DSM 15236 / T118) (Rhodoferax ferrireducens): trpD, Anthranilate phosphoribosyltransferase (Q21SE7; by sequence model)
- Alcanivorax borkumensis (strain ATCC 700651 / DSM 11573 / NCIMB 13689 / SK2): trpD, Anthranilate phosphoribosyltransferase (Q0VMX5; by sequence model)
- Alkalilimnicola ehrlichii (strain ATCC BAA-1101 / DSM 17681 / MLHE-1): trpD, Anthranilate phosphoribosyltransferase (Q0A6E7; by sequence model)
- Alkaliphilus metalliredigens (strain QYMF): trpD, Anthranilate phosphoribosyltransferase (A6TM73; by sequence model)
- Anaeromyxobacter dehalogenans (strain 2CP-C): trpD, Anthranilate phosphoribosyltransferase (Q2IGV6; by sequence model)
- Anaeromyxobacter dehalogenans (strain ATCC BAA-258 / DSM 21875 / 2CP-1): trpD, Anthranilate phosphoribosyltransferase (B8JAL5; by sequence model)
- Anaeromyxobacter sp. (strain Fw109-5): trpD, Anthranilate phosphoribosyltransferase (A7H793; by sequence model)
- Anaeromyxobacter sp. (strain K): trpD, Anthranilate phosphoribosyltransferase (B4UHD1; by sequence model)
- Aquifex aeolicus (strain VF5): trpD, Anthranilate phosphoribosyltransferase (O66576; by sequence model)
- Arabidopsis thaliana (Mouse-ear cress): PAT1, Anthranilate phosphoribosyltransferase, chloroplastic (Q02166)
- Archaeoglobus fulgidus (strain ATCC 49558 / DSM 4304 / JCM 9628 / NBRC 100126 / VC-16): trpCD, Tryptophan biosynthesis protein TrpCD (O28668; by sequence model)
- Aromatoleum aromaticum (strain DSM 19018 / LMG 30748 / EbN1) (Azoarcus sp. (strain EbN1)): trpD, Anthranilate phosphoribosyltransferase (Q5P2G2; by sequence model)
- Arthrobacter sp. (strain FB24): trpD, Anthranilate phosphoribosyltransferase (A0JX18; by sequence model)
- Azoarcus olearius: trpD, Anthranilate phosphoribosyltransferase (A1KAT3; by sequence model)
- Azorhizobium caulinodans (strain ATCC 43989 / DSM 5975 / JCM 20966 / LMG 6465 / NBRC 14845 / NCIMB 13405 / ORS 571): trpD, Anthranilate phosphoribosyltransferase (A8I839; by sequence model)
- Azospirillum brasilense: trpD, Anthranilate phosphoribosyltransferase (P26924; by sequence model)
- Azotobacter vinelandii (strain DJ / ATCC BAA-1303): trpD, Anthranilate phosphoribosyltransferase (C1DHY8; by sequence model)
- Bacillus anthracis: trpD, Anthranilate phosphoribosyltransferase (Q81TM1; by sequence model)
- Bacillus anthracis (strain A0248): trpD, Anthranilate phosphoribosyltransferase (C3P3T7; by sequence model)
- Bacillus anthracis (strain CDC 684 / NRRL 3495): trpD, Anthranilate phosphoribosyltransferase (C3LAW1; by sequence model)
- Bacillus caldotenax: trpD, Anthranilate phosphoribosyltransferase (P30525)
- Bacillus cereus (strain 03BB102): trpD, Anthranilate phosphoribosyltransferase (C1ELE7; by sequence model)
- Bacillus cereus (strain AH187): trpD, Anthranilate phosphoribosyltransferase (B7I0E9; by sequence model)
- Bacillus cereus (strain AH820): trpD, Anthranilate phosphoribosyltransferase (B7JES7; by sequence model)
- Bacillus cereus (strain ATCC 10987 / NRS 248): trpD, Anthranilate phosphoribosyltransferase (Q73BR0; by sequence model)
- Bacillus cereus (strain ATCC 14579 / DSM 31 / CCUG 7414 / JCM 2152 / NBRC 15305 / NCIMB 9373 / NCTC 2599 / NRRL B-3711): trpD, Anthranilate phosphoribosyltransferase (Q81GG8; by sequence model)
- Bacillus cereus (strain B4264): trpD, Anthranilate phosphoribosyltransferase (B7HGZ8; by sequence model)
- Bacillus cereus (strain G9842): trpD, Anthranilate phosphoribosyltransferase (B7IM73; by sequence model)
- Bacillus cereus (strain Q1): trpD, Anthranilate phosphoribosyltransferase (B9IU35; by sequence model)
- Bacillus cereus (strain ZK / E33L): trpD, Anthranilate phosphoribosyltransferase (Q63ED0; by sequence model)
- Bacillus licheniformis (strain ATCC 14580 / DSM 13 / JCM 2505 / CCUG 7422 / NBRC 12200 / NCIMB 9375 / NCTC 10341 / NRRL NRS-1264 / Gibson 46): trpD, Anthranilate phosphoribosyltransferase (Q65I32; by sequence model)
- Bacillus mycoides (strain KBAB4) (Bacillus weihenstephanensis): trpD, Anthranilate phosphoribosyltransferase (A9VJV9; by sequence model)
- Bacillus pumilus (Bacillus mesentericus): trpD, Anthranilate phosphoribosyltransferase (P18261; by sequence model)
- Bacillus pumilus (strain SAFR-032): trpD, Anthranilate phosphoribosyltransferase (A8FEK1; by sequence model)
- Bacillus subtilis (strain 168): trpD, Anthranilate phosphoribosyltransferase (P03947; by sequence model)
- Bacillus thuringiensis (strain Al Hakam): trpD, Anthranilate phosphoribosyltransferase (A0RB61; by sequence model)
- Bacillus thuringiensis subsp. konkukian (strain 97-27): trpD, Anthranilate phosphoribosyltransferase (Q6HLU7; by sequence model)
- Bacillus velezensis (strain DSM 23117 / BGSC 10A6 / LMG 26770 / FZB42) (Bacillus amyloliquefaciens subsp. plantarum): trpD, Anthranilate phosphoribosyltransferase (A7Z619; by sequence model)
- Bacteroides fragilis (strain ATCC 25285 / DSM 2151 / CCUG 4856 / JCM 11019 / LMG 10263 / NCTC 9343 / Onslow / VPI 2553 / EN-2): trpD, Anthranilate phosphoribosyltransferase (Q5LBZ5; by sequence model)
- Bacteroides fragilis (strain YCH46): trpD, Anthranilate phosphoribosyltransferase (Q64SX6; by sequence model)
- Bacteroides thetaiotaomicron (strain ATCC 29148 / DSM 2079 / JCM 5827 / CCUG 10774 / NCTC 10582 / VPI-5482 / E50): trpD, Anthranilate phosphoribosyltransferase (Q8AAD5; by sequence model)
- Beijerinckia indica subsp. indica (strain ATCC 9039 / DSM 1715 / NCIMB 8712): trpD, Anthranilate phosphoribosyltransferase (B2IKP4; by sequence model)
- Blochmanniella pennsylvanica (strain BPEN): trpD, Anthranilate phosphoribosyltransferase (Q494D8; by sequence model)
- Bordetella avium (strain 197N): trpD, Anthranilate phosphoribosyltransferase (Q2KU98; by sequence model)
- Bordetella bronchiseptica (strain ATCC BAA-588 / NCTC 13252 / RB50) (Alcaligenes bronchisepticus): trpD, Anthranilate phosphoribosyltransferase (Q7WEK7; by sequence model)
- Bordetella parapertussis (strain 12822 / ATCC BAA-587 / NCTC 13253): trpD, Anthranilate phosphoribosyltransferase (Q7W388; by sequence model)
- Bordetella pertussis (strain Tohama I / ATCC BAA-589 / NCTC 13251): trpD, Anthranilate phosphoribosyltransferase (Q7VU66; by sequence model)
- Bordetella petrii (strain ATCC BAA-461 / DSM 12804 / CCUG 43448 / CIP 107267 / Se-1111R): trpD, Anthranilate phosphoribosyltransferase (A9HY12; by sequence model)
- Bradyrhizobium diazoefficiens (strain JCM 10833 / BCRC 13528 / IAM 13628 / NBRC 14792 / USDA 110): trpD, Anthranilate phosphoribosyltransferase (P94326; by sequence model)
- Bradyrhizobium sp. (strain BTAi1 / ATCC BAA-1182): trpD, Anthranilate phosphoribosyltransferase (A5EK24; by sequence model)
- Bradyrhizobium sp. (strain ORS 278): trpD, Anthranilate phosphoribosyltransferase (A4YVD5; by sequence model)
- Brevibacillus brevis (strain 47 / JCM 6285 / NBRC 100599): trpD, Anthranilate phosphoribosyltransferase (C0ZCE2; by sequence model)
- Brucella abortus (strain 2308): trpD, Anthranilate phosphoribosyltransferase (Q2YRR5; by sequence model)
- Brucella abortus (strain S19): trpD, Anthranilate phosphoribosyltransferase (B2S5Z0; by sequence model)
- Brucella abortus biovar 1 (strain 9-941): trpD, Anthranilate phosphoribosyltransferase (Q57CZ9; by sequence model)
- Brucella anthropi (strain ATCC 49188 / DSM 6882 / CCUG 24695 / JCM 21032 / LMG 3331 / NBRC 15819 / NCTC 12168 / Alc 37) (Ochrobactrum anthropi): trpD, Anthranilate phosphoribosyltransferase (A6X0L1; by sequence model)
- Brucella canis (strain ATCC 23365 / NCTC 10854 / RM-666): trpD, Anthranilate phosphoribosyltransferase (A9M5F3; by sequence model)
- Brucella melitensis biotype 1 (strain ATCC 23456 / CCUG 17765 / NCTC 10094 / 16M): trpD, Anthranilate phosphoribosyltransferase (Q8YHF7; by sequence model)
- Brucella melitensis biotype 2 (strain ATCC 23457): trpD, Anthranilate phosphoribosyltransferase (C0RJB0; by sequence model)
- Brucella ovis (strain ATCC 25840 / 63/290 / NCTC 10512): trpD, Anthranilate phosphoribosyltransferase (A5VQR4; by sequence model)
- Brucella suis (strain ATCC 23445 / NCTC 10510): trpD, Anthranilate phosphoribosyltransferase (B0CGT8; by sequence model)
- Brucella suis biovar 1 (strain 1330): trpD, Anthranilate phosphoribosyltransferase (Q8G0F5; by sequence model)
- Buchnera aphidicola subsp. Acyrthosiphon pisum (strain 5A): trpD, Anthranilate phosphoribosyltransferase (B8D972; by sequence model)
- Buchnera aphidicola subsp. Acyrthosiphon pisum (strain APS) (Acyrthosiphon pisum symbiotic bacterium): trpD, Anthranilate phosphoribosyltransferase (P57367; by sequence model)
- Buchnera aphidicola subsp. Acyrthosiphon pisum (strain Tuc7): trpD, Anthranilate phosphoribosyltransferase (B8D7H6; by sequence model)
- Buchnera aphidicola subsp. Baizongia pistaciae (strain Bp): trpD, Anthranilate phosphoribosyltransferase (P59415; by sequence model)
- Buchnera aphidicola subsp. Diuraphis noxia: trpD, Anthranilate phosphoribosyltransferase (O68426; by sequence model)
- Buchnera aphidicola subsp. Melaphis rhois: trpD, Anthranilate phosphoribosyltransferase (Q9RQ35; by sequence model)
- Buchnera aphidicola subsp. Schizaphis graminum (strain Sg): trpD, Anthranilate phosphoribosyltransferase (P42392; by sequence model)
- Buchnera aphidicola subsp. Schlechtendalia chinensis: trpD, Anthranilate phosphoribosyltransferase (Q44602; by sequence model)
- Burkholderia ambifaria (strain ATCC BAA-244 / DSM 16087 / CCUG 44356 / LMG 19182 / AMMD) (Burkholderia cepacia (strain AMMD)): trpD, Anthranilate phosphoribosyltransferase (Q0BIM7; by sequence model)
- Burkholderia ambifaria (strain MC40-6): trpD, Anthranilate phosphoribosyltransferase (B1YSF6; by sequence model)
- Burkholderia cenocepacia (strain ATCC BAA-245 / DSM 16553 / LMG 16656 / NCTC 13227 / J2315 / CF5610) (Burkholderia cepacia (strain J2315)): trpD, Anthranilate phosphoribosyltransferase (B4E7A8; by sequence model)
- Burkholderia cenocepacia (strain HI2424): trpD, Anthranilate phosphoribosyltransferase (A0K459; by sequence model)
- Burkholderia lata (strain ATCC 17760 / DSM 23089 / LMG 22485 / NCIMB 9086 / R18194 / 383): trpD, Anthranilate phosphoribosyltransferase (Q39JZ6; by sequence model)
- Burkholderia mallei (strain ATCC 23344): trpD, Anthranilate phosphoribosyltransferase (Q62DC9; by sequence model)
- Burkholderia mallei (strain NCTC 10229): trpD, Anthranilate phosphoribosyltransferase (A2RYI2; by sequence model)
- Burkholderia mallei (strain NCTC 10247): trpD, Anthranilate phosphoribosyltransferase (A3MFQ3; by sequence model)
- Burkholderia mallei (strain SAVP1): trpD, Anthranilate phosphoribosyltransferase (A1UW99; by sequence model)
- Burkholderia multivorans (strain ATCC 17616 / 249): trpD, Anthranilate phosphoribosyltransferase (Q845X9; by sequence model)
- Burkholderia orbicola (strain AU 1054): trpD, Anthranilate phosphoribosyltransferase (Q1BSD3; by sequence model)
- Burkholderia orbicola (strain MC0-3): trpD, Anthranilate phosphoribosyltransferase (B1JUU6; by sequence model)
- Burkholderia pseudomallei (strain 1106a): trpD, Anthranilate phosphoribosyltransferase (A3NZP5; by sequence model)
- Burkholderia pseudomallei (strain 1710b): trpD, Anthranilate phosphoribosyltransferase (Q3JNB1; by sequence model)
- Burkholderia pseudomallei (strain 668): trpD, Anthranilate phosphoribosyltransferase (A3NDZ2; by sequence model)
- Burkholderia pseudomallei (strain K96243): trpD, Anthranilate phosphoribosyltransferase (Q63QH1; by sequence model)
- Burkholderia thailandensis (strain ATCC 700388 / DSM 13276 / CCUG 48851 / CIP 106301 / E264): trpD, Anthranilate phosphoribosyltransferase (Q2SUI1; by sequence model)
- Burkholderia vietnamiensis (strain G4 / LMG 22486) (Burkholderia cepacia (strain R1808)): trpD, Anthranilate phosphoribosyltransferase (A4JB68; by sequence model)
- Caldanaerobacter subterraneus subsp. tengcongensis (strain DSM 15242 / JCM 11007 / NBRC 100824 / MB4) (Thermoanaerobacter tengcongensis): trpD, Anthranilate phosphoribosyltransferase (Q8R9M6; by sequence model)
- Caldicellulosiruptor bescii (strain ATCC BAA-1888 / DSM 6725 / KCTC 15123 / Z-1320) (Anaerocellum thermophilum): trpD, Anthranilate phosphoribosyltransferase (B9MKD0; by sequence model)
- Caldicellulosiruptor saccharolyticus (strain ATCC 43494 / DSM 8903 / Tp8T 6331): trpD, Anthranilate phosphoribosyltransferase (A4XLM7; by sequence model)
- Caldivirga maquilingensis (strain ATCC 700844 / DSM 13496 / JCM 10307 / IC-167): trpD, Anthranilate phosphoribosyltransferase (A8MDL8; by sequence model)
- Carboxydothermus hydrogenoformans (strain ATCC BAA-161 / DSM 6008 / Z-2901): trpD, Anthranilate phosphoribosyltransferase (Q3ABS0; by sequence model)
- Caulobacter sp. (strain K31): trpD, Anthranilate phosphoribosyltransferase (B0SYZ3; by sequence model)
- Caulobacter vibrioides (strain ATCC 19089 / CIP 103742 / CB 15) (Caulobacter crescentus): trpD, Anthranilate phosphoribosyltransferase (Q9A728; by sequence model)
- Caulobacter vibrioides (strain NA1000 / CB15N) (Caulobacter crescentus): trpD, Anthranilate phosphoribosyltransferase (B8GWP8; by sequence model)
- Cellvibrio japonicus (strain Ueda107) (Pseudomonas fluorescens subsp. cellulosa): trpD, Anthranilate phosphoribosyltransferase (B3PLP1; by sequence model)
- Cenarchaeum symbiosum (strain A): trpD, Anthranilate phosphoribosyltransferase (A0RX34; by sequence model)
- Cereibacter sphaeroides (strain ATCC 17023 / DSM 158 / JCM 6121 / CCUG 31486 / LMG 2827 / NBRC 12203 / NCIMB 8253 / ATH 2.4.1.) (Rhodobacter sphaeroides): trpD, Anthranilate phosphoribosyltransferase (Q9ZFA8; by sequence model)
- Cereibacter sphaeroides (strain ATCC 17025 / ATH 2.4.3) (Rhodobacter sphaeroides): trpD, Anthranilate phosphoribosyltransferase (A4WX68; by sequence model)
- Cereibacter sphaeroides (strain ATCC 17029 / ATH 2.4.9) (Rhodobacter sphaeroides): trpD, Anthranilate phosphoribosyltransferase (A3PHK8; by sequence model)
- Cereibacter sphaeroides (strain KD131 / KCTC 12085) (Rhodobacter sphaeroides): trpD, Anthranilate phosphoribosyltransferase (B9KMV1; by sequence model)
- Chelativorans sp. (strain BNC1): trpD, Anthranilate phosphoribosyltransferase (Q11HU2; by sequence model)
- Chlamydia caviae (strain ATCC VR-813 / DSM 19441 / 03DC25 / GPIC) (Chlamydophila caviae): trpD, Anthranilate phosphoribosyltransferase (Q822W6; by sequence model)
- Chlamydia felis (strain Fe/C-56) (Chlamydophila felis): trpD, Anthranilate phosphoribosyltransferase (Q254S7; by sequence model)
- Chlorobaculum parvum (strain DSM 263 / NCIMB 8327) (Chlorobium vibrioforme subsp. thiosulfatophilum): trpD, Anthranilate phosphoribosyltransferase (B3QM44; by sequence model)
- Chlorobaculum tepidum (strain ATCC 49652 / DSM 12025 / NBRC 103806 / TLS) (Chlorobium tepidum): trpD, Anthranilate phosphoribosyltransferase (Q8KC17; by sequence model)
- Chlorobium chlorochromatii (strain CaD3): trpD, Anthranilate phosphoribosyltransferase (Q3APT3; by sequence model)
- Chlorobium limicola (strain DSM 245 / NBRC 103803 / 6330): trpD, Anthranilate phosphoribosyltransferase (B3EH38; by sequence model)
- Chlorobium luteolum (strain DSM 273 / BCRC 81028 / 2530) (Pelodictyon luteolum): trpD, Anthranilate phosphoribosyltransferase (Q3B2H3; by sequence model)
- Chlorobium phaeobacteroides (strain BS1): trpD, Anthranilate phosphoribosyltransferase (B3EMT4; by sequence model)
- Chlorobium phaeobacteroides (strain DSM 266 / SMG 266 / 2430): trpD, Anthranilate phosphoribosyltransferase (A1BE13; by sequence model)
- Chlorobium phaeovibrioides (strain DSM 265 / 1930) (Prosthecochloris vibrioformis (strain DSM 265)): trpD, Anthranilate phosphoribosyltransferase (A4SFZ6; by sequence model)
- Chloroflexus aggregans (strain MD-66 / DSM 9485): trpD, Anthranilate phosphoribosyltransferase (B8G5C5; by sequence model)
- Chloroflexus aurantiacus (strain ATCC 29364 / DSM 637 / Y-400-fl): trpD, Anthranilate phosphoribosyltransferase (B9LEV9; by sequence model)
- Chloroflexus aurantiacus (strain ATCC 29366 / DSM 635 / J-10-fl): trpD, Anthranilate phosphoribosyltransferase (A9WCH7; by sequence model)
- Chloroherpeton thalassium (strain ATCC 35110 / GB-78): trpD, Anthranilate phosphoribosyltransferase (B3QUY6; by sequence model)
- Christiangramia forsetii (strain DSM 17595 / CGMCC 1.15422 / KT0803) (Gramella forsetii): trpD, Anthranilate phosphoribosyltransferase (A0M4T1; by sequence model)
- Chromobacterium violaceum (strain ATCC 12472 / DSM 30191 / JCM 1249 / CCUG 213 / NBRC 12614 / NCIMB 9131 / NCTC 9757 / MK): trpD, Anthranilate phosphoribosyltransferase (Q7NW17; by sequence model)
- Chromohalobacter israelensis (strain ATCC BAA-138 / DSM 3043 / CIP 106854 / NCIMB 13768 / 1H11) (Chromohalobacter salexigens): trpD, Anthranilate phosphoribosyltransferase (Q1QV38; by sequence model)
- Citrifermentans bemidjiense (strain ATCC BAA-1014 / DSM 16622 / JCM 12645 / Bem) (Geobacter bemidjiensis): trpD, Anthranilate phosphoribosyltransferase (B5EBU6; by sequence model)
- Clavibacter michiganensis subsp. michiganensis (strain NCPPB 382): trpD, Anthranilate phosphoribosyltransferase (A5CS25; by sequence model)
- Clavibacter sepedonicus (Clavibacter michiganensis subsp. sepedonicus): trpD, Anthranilate phosphoribosyltransferase (B0REA1; by sequence model)
- Clostridium acetobutylicum (strain ATCC 824 / DSM 792 / JCM 1419 / IAM 19013 / LMG 5710 / NBRC 13948 / NRRL B-527 / VKM B-1787 / 2291 / W): trpD, Anthranilate phosphoribosyltransferase (Q97EF2; by sequence model)
- Clostridium beijerinckii (strain ATCC 51743 / NCIMB 8052) (Clostridium acetobutylicum): trpD, Anthranilate phosphoribosyltransferase (A6LU93; by sequence model)
- Clostridium kluyveri (strain ATCC 8527 / DSM 555 / NBRC 12016 / NCIMB 10680 / K1): trpD, Anthranilate phosphoribosyltransferase (A5N7N7; by sequence model)
- Clostridium kluyveri (strain NBRC 12016): trpD, Anthranilate phosphoribosyltransferase (B9E148; by sequence model)
- Colwellia psychrerythraea (strain 34H / ATCC BAA-681) (Vibrio psychroerythus): trpD, Anthranilate phosphoribosyltransferase (Q47YC2; by sequence model)
- Corynebacterium aurimucosum (strain ATCC 700975 / DSM 44827 / CIP 107346 / CN-1) (Corynebacterium nigricans): trpD, Anthranilate phosphoribosyltransferase (C3PKY4; by sequence model)
- Corynebacterium diphtheriae (strain ATCC 700971 / NCTC 13129 / Biotype gravis): trpD, Anthranilate phosphoribosyltransferase (Q6NEC1; by sequence model)
- Corynebacterium efficiens (strain DSM 44549 / YS-314 / AJ 12310 / JCM 11189 / NBRC 100395): trpD, Anthranilate phosphoribosyltransferase (Q8FLJ8; by sequence model)
- Corynebacterium glutamicum (strain ATCC 13032 / DSM 20300 / JCM 1318 / BCRC 11384 / CCUG 27702 / LMG 3730 / NBRC 12168 / NCIMB 10025 / NRRL B-2784 / 534): trpD, Anthranilate phosphoribosyltransferase (P06559; by sequence model)
- Corynebacterium glutamicum (strain R): trpD, Anthranilate phosphoribosyltransferase (A4QI74; by sequence model)
- Corynebacterium jeikeium (strain K411): trpD, Anthranilate phosphoribosyltransferase (Q4JWC7; by sequence model)
- Cupriavidus metallidurans (strain ATCC 43123 / DSM 2839 / NBRC 102507 / CH34) (Ralstonia metallidurans): trpD, Anthranilate phosphoribosyltransferase (Q1LIH4; by sequence model)
- Cupriavidus necator (strain ATCC 17699 / DSM 428 / KCTC 22496 / NCIMB 10442 / H16 / Stanier 337) (Ralstonia eutropha): trpD, Anthranilate phosphoribosyltransferase (Q0K6I1; by sequence model)
- Cupriavidus pinatubonensis (strain JMP 134 / LMG 1197) (Cupriavidus necator (strain JMP 134)): trpD, Anthranilate phosphoribosyltransferase (Q46WU8; by sequence model)
- Cytophaga hutchinsonii (strain ATCC 33406 / DSM 1761 / CIP 103989 / NBRC 15051 / NCIMB 9469 / D465): trpD, Anthranilate phosphoribosyltransferase (Q11PY2; by sequence model)
- Dechloromonas aromatica (strain RCB): trpD, Anthranilate phosphoribosyltransferase (Q47AC6; by sequence model)
- Dehalococcoides mccartyi (strain ATCC BAA-2266 / KCTC 15142 / 195) (Dehalococcoides ethenogenes (strain 195)): trpD, Anthranilate phosphoribosyltransferase (Q3Z6G6; by sequence model)
- Dehalococcoides mccartyi (strain CBDB1): trpD, Anthranilate phosphoribosyltransferase (Q3ZZ15; by sequence model)
- Deinococcus geothermalis (strain DSM 11300 / CIP 105573 / AG-3a): trpD, Anthranilate phosphoribosyltransferase (Q1IZP8; by sequence model)
- Deinococcus radiodurans (strain ATCC 13939 / DSM 20539 / JCM 16871 / CCUG 27074 / LMG 4051 / NBRC 15346 / NCIMB 9279 / VKM B-1422 / R1): trpD, Anthranilate phosphoribosyltransferase (Q9RTJ5; by sequence model)
- Delftia acidovorans (strain DSM 14801 / SPH-1): trpD, Anthranilate phosphoribosyltransferase (A9BS05; by sequence model)
- Desulfatibacillum aliphaticivorans: trpD, Anthranilate phosphoribosyltransferase (B8FA41; by sequence model)
- Desulfitobacterium hafniense (strain DSM 10664 / DCB-2): trpD, Anthranilate phosphoribosyltransferase (B8FVH5; by sequence model)
- Desulfitobacterium hafniense (strain Y51): trpD, Anthranilate phosphoribosyltransferase (Q24SK4; by sequence model)
- Desulforamulus reducens (strain ATCC BAA-1160 / DSM 100696 / MI-1) (Desulfotomaculum reducens): trpD, Anthranilate phosphoribosyltransferase (A4J146; by sequence model)
- Desulforudis audaxviator (strain MP104C): trpD, Anthranilate phosphoribosyltransferase (B1I3Z8; by sequence model)
- Desulfosudis oleivorans (strain DSM 6200 / JCM 39069 / Hxd3) (Desulfococcus oleovorans): trpD, Anthranilate phosphoribosyltransferase (A8ZZX1; by sequence model)
- Desulfotalea psychrophila (strain LSv54 / DSM 12343): trpD, Anthranilate phosphoribosyltransferase (Q6AMS5; by sequence model)
- Dictyoglomus thermophilum (strain ATCC 35947 / DSM 3960 / H-6-12): trpD, Anthranilate phosphoribosyltransferase (B5YD05; by sequence model)
- Dictyoglomus turgidum (strain DSM 6724 / Z-1310): trpD, Anthranilate phosphoribosyltransferase (B8DZP4; by sequence model)
- Dinoroseobacter shibae (strain DSM 16493 / NCIMB 14021 / DFL 12): trpD, Anthranilate phosphoribosyltransferase (A8LMJ6; by sequence model)
- Ectopseudomonas mendocina (strain ymp) (Pseudomonas mendocina): trpD, Anthranilate phosphoribosyltransferase (A4XZC6; by sequence model)
- Endomicrobium trichonymphae: trpD, Anthranilate phosphoribosyltransferase (B1GZB9; by sequence model)
- Erwinia tasmaniensis (strain DSM 17950 / CFBP 7177 / CIP 109463 / NCPPB 4357 / Et1/99): trpD, Anthranilate phosphoribosyltransferase (B2VKT4; by sequence model)
- Erythrobacter litoralis (strain HTCC2594): trpD, Anthranilate phosphoribosyltransferase (Q2NA97; by sequence model)
- Exiguobacterium artemiae (strain DSM 17290 / CCUG 55495 / CIP 109462 / JCM 13490 / 255-15) (Exiguobacterium sibiricum): trpD, Anthranilate phosphoribosyltransferase (B1YLS1; by sequence model)
- Flavobacterium johnsoniae (strain ATCC 17061 / DSM 2064 / JCM 8514 / BCRC 14874 / CCUG 350202 / NBRC 14942 / NCIMB 11054 / UW101) (Cytophaga johnsonae): trpD, Anthranilate phosphoribosyltransferase (A5FA70; by sequence model)
- Flavobacterium psychrophilum (strain ATCC 49511 / DSM 21280 / CIP 103535 / JIP02/86): trpD, Anthranilate phosphoribosyltransferase (A6GWZ4; by sequence model)
- Francisella philomiragia subsp. philomiragia (strain ATCC 25017 / CCUG 19701 / FSC 153 / O#319-036): trpD, Anthranilate phosphoribosyltransferase (B0TWF2; by sequence model)
